BNC1: pathway-derived functional interactions
Reactome functional interaction network. Organism: Homo sapiens.

- BNC1 is acted on by [expression control] GATA2, GLI1, SPI1.